Pathway figure: Novel drug targets in cell wall biosynthesis exploited by gene disruption in Pseudomonas aeruginosa
Paper: Novel drug targets in cell wall biosynthesis exploited by gene disruption in Pseudomonas aeruginosa. Ayssar A. Elamin, et al. PLoS One. 2017;12(10):e0186801. PMC5646862, F1
Text mining of the figure suggests these Homo sapiens genes: TRIM54, PPIB, CAVIN4, IRF6, WDTC1, PAEP, MATN1

Caption: The targeted genes are colored in red.
